Sucnr1 (MGI:MGI:1934135)
Organism: Mus musculus
Type: Gene Ontology causal activity model

Annotated activities:
- Sucnr1 acts causally upstream of or within positive regulation of chemotaxis (occurs in adipose macrophage) [mutant phenotype: PMID 28382382]
- Sucnr1 acts causally upstream of or within renin secretion into blood stream [mutant phenotype: PMID 18535668]
- Sucnr1 acts causally upstream of or within response to calcium ion (occurs in glomerular endothelial cell) [mutant phenotype: PMID 18535668]
- Sucnr1 acts causally upstream of or within positive regulation of inflammatory response (occurs in adipose tissue) [mutant phenotype: PMID 28382382]
- Sucnr1 acts causally upstream of or within regulation of angiotensin metabolic process (occurs in metanephros) [mutant phenotype: PMID 18535668]
- Sucnr1 acts causally upstream of or within macrophage activation involved in immune response [mutant phenotype: PMID 27481132]
- Sucnr1 acts causally upstream of or within glucose homeostasis [mutant phenotype: PMID 28382382]
- Sucnr1 acts causally upstream of or within interleukin-1 beta production (occurs in macrophage) [mutant phenotype: PMID 27481132]
- Sucnr1 acts causally upstream of or within interleukin-1 beta production [sequence orthology: PMID 27481132]
- Sucnr1 has signaling receptor activity [direct assay: PMID 27481132]
Other statements:
- Sucnr1 (located in cell surface) [author statement supported by traceable reference: PMID 27481132]